Acetyl-CoA biosynthesis in Streptococcus pneumoniae serotype 2 (strain D39 / NCTC 7466)

Class: Metabolic intermediate biosynthesis

Sub-pathway: acetyl-CoA from acetate
Step 1 of 2: Acetate kinase, gene ackA (SPD_1853), UniProt Q04IC8, EC 2.7.2.1
  acetate + ATP = acetyl phosphate + ADP [RHEA:11352]
  Cofactors: Mg(2+), Mn(2+)
  Location: Cytoplasm
  Function: Catalyzes the formation of acetyl phosphate from acetate and ATP. Can also catalyze the reverse reaction.
  Evidence for the pathway: by sequence model
